RHEA:25321: phosphoethanolamine N-methyltransferase

Enzyme classification: EC 2.1.1.103, phosphoethanolamine N-methyltransferase
Equation: N-methylethanolamine phosphate + S-adenosyl-L-methionine = N,N-dimethylethanolamine phosphate + S-adenosyl-L-homocysteine + H(+)
Left side:
- N-methylethanolamine phosphate [N-methylethanolaminium phosphate(1−)]: CHEBI:57781; formula C3H9NO4P, charge -1; SMILES C[NH2+]CCOP(=O)([O-])[O-]
- S-adenosyl-L-methionine [S-adenosyl-L-methionine zwitterion]: CHEBI:59789; formula C15H23N6O5S, charge 1; SMILES C[S+](CC[C@H]([NH3+])C(=O)[O-])C[C@H]1O[C@@H](n2cnc3c(N)ncnc32)[C@H](O)[C@@H]1O
Right side:
- N,N-dimethylethanolamine phosphate [N,N-dimethylethanolamine phosphate(1−)]: CHEBI:58641; formula C4H11NO4P, charge -1; SMILES C[NH+](C)CCOP(=O)([O-])[O-]
- S-adenosyl-L-homocysteine [S-adenosyl-L-homocysteine zwitterion]: CHEBI:57856; formula C14H20N6O5S, charge 0; SMILES Nc1ncnc2c1ncn2[C@@H]1O[C@H](CSCC[C@H]([NH3+])C(=O)[O-])[C@@H](O)[C@H]1O
- H(+) [hydron]: CHEBI:15378; formula H, charge 1; SMILES [H+]
Reaction SMILES (left to right): C[NH2+]CCOP(=O)([O-])[O-].C[S+](CC[C@H]([NH3+])C(=O)[O-])C[C@H]1O[C@@H](N2C=NC3=C2N=CN=C3N)[C@H](O)[C@@H]1O>>C[NH+](C)CCOP(=O)([O-])[O-].NC1=NC=NC2=C1N=CN2[C@@H]1O[C@H](CSCC[C@H]([NH3+])C(=O)[O-])[C@@H](O)[C@H]1O.[H+]
Status: approved, chemically balanced.
Gene Ontology function: GO:0000234 phosphoethanolamine N-methyltransferase activity
Cross-references: MetaCyc RXN-5642; KEGG R06868

Enzymes curated in Swiss-Prot (9 proteins, 6 organisms):
- Arabidopsis thaliana (Mouse-ear cress): NMT2, Phosphoethanolamine N-methyltransferase 2 (Q944H0; physiological direction left-to-right; experimental; PMID:20650897); NMT3, Phosphoethanolamine N-methyltransferase 3 (Q9C6B9; physiological direction left-to-right; experimental; PMID:29777000); NMT1, Phosphoethanolamine N-methyltransferase 1 (Q9FR44; physiological direction left-to-right; experimental; PMID:11115895)
- Caenorhabditis elegans: pmt-2, Phosphoethanolamine N-methyltransferase 2 (Q22993; physiological direction left-to-right; experimental; PMID:16681378)
- Plasmodium falciparum (isolate 3D7): PMT, Phosphoethanolamine N-methyltransferase (Q8IDQ9; physiological direction left-to-right; experimental; PMID:15073329, PMID:15664981, PMID:18178564, PMID:18694927, PMID:22117061, PMID:22771008, PMID:25288796)
- Spinacia oleracea (Spinach): PEAMT, Phosphoethanolamine N-methyltransferase (Q9M571; physiological direction left-to-right; experimental; PMID:10799484)
- Triticum aestivum (Wheat): PEAMT2, Phosphoethanolamine N-methyltransferase (C8YTM5; physiological direction left-to-right; experimental; PMID:19762471); PEAMT1, Phosphoethanolamine N-methyltransferase 1 (Q8VYX1; physiological direction left-to-right; experimental; PMID:12011366, PMID:19762471)
- Zea mays (Maize): PEAMT1, Phosphoethanolamine N-methyltransferase 1 (A0A1D6NER6; physiological direction left-to-right; by similarity)

Literature: PMID:16681378
